Organisms with evidence: Arabidopsis thaliana
Source: PlantCyc 17.0

Steps:
1. L-threonine => (Z)-2-aminobutenoate + H2O
   no enzyme is linked to this step in the database
2. (Z)-2-aminobutenoate => 2-iminobutanoate (spontaneous)
3. 2-iminobutanoate + H2O => 2-oxobutanoate + ammonium (EC 3.5.99.10; spontaneous)
   follows step 1
4. H+ + pyruvate + 2-oxobutanoate => (S)-2-aceto-2-hydroxybutanoate + CO2 (EC 2.2.1.6)
   enzyme: acetolactate synthase [Arabidopsis thaliana], encoded by AT3G48560; evidence: PMID 7767237, 16594052. Note: Acetolactate synthase is the first common enzyme in the biosynthetic pathways of branched-chain amino acids leucine, isoleucine and valine. It is feedback inhibited by the end products leucine, isoleucine and valine. The enzyme is also the target of three classes of herbicides. Point mutations of the enzyme have been isolated and the plants were shown to be herbicide resistant. The sequence of the enzyme is highly conserved in bacteria, yeast and higher plants. The Arabidopsis protein sequence has a chloroplast transit peptide.
   follows step 1
5. H+ + (S)-2-aceto-2-hydroxybutanoate + NADPH => (R)-2,3-dihydroxy-3-methylpentanoate + NADP+ (EC 1.1.1.86)
   no enzyme is linked to this step in the database
6. (R)-2,3-dihydroxy-3-methylpentanoate => (3S)-3-methyl-2-oxopentanoate + H2O (EC 4.2.1.9)
   no enzyme is linked to this step in the database
7. L-glutamate + (3S)-3-methyl-2-oxopentanoate <=> L-isoleucine + 2-oxoglutarate (EC 2.6.1.42)
   enzyme: branched-chain-amino-acid transaminase [Arabidopsis thaliana], encoded by Atbact-5 (AT5G65780); located in chloroplast; evidence: PMID 12068099. Note: Atbcat-2 (AT1G10070), Atbcat-3 (AT3G49680) and Atbcat-5 (AT5G65780) each encodes a chloroplast branched-chain amino acid aminotransferase. They can complement the yeast leu/iso-leu/val auxotrophy mutant. The location of the enzymes in chloroplast suggested their roles in branched-chain amino acid biosynthesis.
   enzyme: branched-chain amino acid aminotransferase [Arabidopsis thaliana], encoded by Atbcat-2 (AT1G10070); located in chloroplast; evidence: PMID 12068099. Note: Atbcat-2 (AT1G10070), Atbcat-3 (AT3G49680) and Atbcat-5 (AT5G65780) each encodes a chloroplast branched-chain amino acid aminotransferase. They can complement the yeast leu/iso-leu/val auxotrophy mutant. The location of the enzymes in chloroplast suggested their roles in branched-chain amino acid biosynthesis.
   enzyme: branched-chain amino acid aminotransferase [Arabidopsis thaliana], encoded by Atbcat-3 (AT3G49680); located in chloroplast; evidence: PMID 18162591, 12068099. Note: Atbcat-2 (AT1G10070), Atbcat-3 (AT3G49680) and Atbcat-5 (AT5G65780) each encodes a chloroplast branched-chain amino acid aminotransferase. They can complement the yeast leu/iso-leu/val auxotrophy mutant. The location of the enzymes in chloroplast suggested their roles in branched-chain amino acid biosynthesis.
   enzyme: branched-chain amino acid aminotransferase [Arabidopsis thaliana], encoded by Atbcat-1 (AT1G10060); located in mitochondrion; evidence: PMID 15821880, 12068099. Note: Atbcat-1 (AT1G10060) encodes a mitochondrial branched-chain amino acid aminotransferase. It can complement the yeast leu/iso-leu/val auxotrophy mutant. The location of the enzyme in mitochondria suggested its role in branched-chain amino acid degradation. In-vitro assay of purified recombinant Atbcat-1 indicated the enzyme is capable degrade all three branched-chain amino acids. It has highest substrate affinity towards isoleucine, followed by leucine then valine.

Genes (5): AT3G48560, Atbact-5, Atbcat-2, Atbcat-3, Atbcat-1

This is the pathway L-isoleucine biosynthesis I (from threonine)

Identifier: ILEUSYN-PWY
Pathway class: L-isoleucine Biosynthesis
Part of: superpathway of branched chain amino acid biosynthesis; superpathway of L-isoleucine biosynthesis I; superpathway of isoleucine and valine biosynthesis
References: PMID 7767237, 12427039, 16594052, 12068099, 12228340

Summary:
All three branched-chain amino acids, leucine, isoleucine and valine, are essential amino acids, which human and animals must obtain from their diet. The biosynthesis pathways in plants are largely inferred from microbial pathways. Valine and leucine are both derived from pyruvate. Their biosynthesis shares the same initial steps. On the other hand, isoleucine is derived from threonine. However, the isoleucine biosynthesis pathway is almost parallel to valine biosynthesis, except for its first step which involves a threonine deaminase. These two pathways share four common enzymes, each enzyme has dual substrate specificity. Many steps in the branched-chain amino acid biosynthesis pathways are commercially significant targets for herbicides. They include threonine deaminase, acetolactate synthase, and ketol-acid reductoisomerase. This pathway occurs in plastids.
